Organism: Homo sapiens

Regulation collected from pathway and interaction resources:
1. GLS2+SLC17A6 complex acts on [this gene product] [CellChatDB, CellPhoneDB; PMID 14612154, 24155668]
2. GLS2+SLC17A7 complex acts on [this gene product] [CellChatDB, CellPhoneDB; PMID 14612154, 24155668]
3. GLS2+SLC17A8 complex acts on [this gene product] [CellChatDB, CellPhoneDB; PMID 14612154, 24155668]
4. GLS2+SLC1A1 complex acts on [this gene product] [CellChatDB, CellPhoneDB; PMID 14612154, 24155668]
5. GLS2+SLC1A2 complex acts on [this gene product] [CellChatDB, CellPhoneDB; PMID 14612154, 24155668]
6. GLS2+SLC1A3 complex acts on [this gene product] [CellChatDB, CellPhoneDB; PMID 14612154, 24155668]
7. GLS2+SLC1A6 complex acts on [this gene product] [CellChatDB, CellPhoneDB; PMID 14612154, 24155668]
8. GLS2+SLC1A7 complex acts on [this gene product] [CellChatDB, CellPhoneDB; PMID 14612154, 24155668]
9. GLS+SLC17A6 complex acts on [this gene product] [CellChatDB, CellPhoneDB; PMID 14612154, 24155668]
10. GLS+SLC17A7 complex acts on [this gene product] [CellChatDB, CellPhoneDB; PMID 14612154, 24155668]
11. GLS+SLC17A8 complex acts on [this gene product] [CellChatDB, CellPhoneDB; PMID 14612154, 24155668]
12. GLS+SLC1A1 complex acts on [this gene product] [CellChatDB, CellPhoneDB; PMID 14612154, 24155668]
13. GLS+SLC1A2 complex acts on [this gene product] [CellChatDB, CellPhoneDB; PMID 14612154, 24155668]
14. GLS+SLC1A3 complex acts on [this gene product] [CellChatDB, CellPhoneDB; PMID 14612154, 24155668]
15. GLS+SLC1A6 complex acts on [this gene product] [CellChatDB, CellPhoneDB; PMID 14612154, 24155668]
16. GLS+SLC1A7 complex acts on [this gene product] [CellChatDB, CellPhoneDB; PMID 14612154, 24155668]
17. FLNA (Filamin-A) acts on [this gene product] [Cellinker, HPRD; PMID 11943148]
18. E2F4 (Transcription factor E2F4) regulates transcription of [this gene product] [HOCOMOCO, HTRIdb, PAZAR, DoRothEA confidence C; PMID 17531812]
19. 68841 acts on [this gene product] [Guide2Pharma; PMID 10216218, 9473604]
20. 33032 acts on [this gene product] [Guide2Pharma; PMID 10443583]

Intercellular roles and location: adhesion, cell adhesion, cell surface, extracellular, intracellular, plasma membrane, plasma membrane transmembrane, receptor, transmembrane

Target: GRM8
Identifier: O00222
Protein name: Metabotropic glutamate receptor 8